Methyl palmoxirate (USAN)
KEGG drug D04992

Properties
- Formula: C18H34O3
- Exact mass: 298.2508
- Mol weight: 298.46

Efficacy
- Antidiabetic

Comment
- Chemical structure group: DG02895

Cross-references
- CAS: 69207-52-9
- PubChem: 47206722
- LigandBox: D04992
- NIKKAJI: J134.096D
